EC 2.7.1.113, deoxyguanosine kinase (SABIO-RK enzyme)
Other names: ATP:deoxyguanosine 5'-phosphotransferase; deoxyguanosine kinase (phosphorylating); (dihydroxypropoxymethyl)guanine kinase; 2'-deoxyguanosine kinase; NTP-deoxyguanosine 5'-phosphotransferase
Class: Transferases > Transferring phosphorous-containing groups > Phosphotransferases with an alcohol group as acceptor

Reactions measured:
- ATP + Deoxyadenosine <-> ADP + dAMP
- ATP + Deoxyguanosine <-> ADP + dGMP
- ATP + L-2'-Deoxycarbocyclic guanosine <-> ADP + L-2'-Deoxycarbocyclic guanosine 5'-phosphate
- ATP + D-2'-Deoxycarbocyclic guanosine <-> ADP + D-2'-Deoxycarbocyclic guanosine 5'-phosphate5'-phosphate
- ATP + Guanine arabinoside <-> ADP + 9-beta-D-Arabinofuranosylguanosine 5'-monophosphate
- ATP + 2-Chloro-2'-deoxyadenosine <-> ADP + 2-Chloro-2'-deoxyadenosine 5'-monophosphate
- UTP + Deoxyguanosine <-> dGMP + UDP
- CTP + Deoxyguanosine <-> dGMP + CDP
- GTP + Deoxyguanosine <-> dGMP + GDP